gntR regulon
Bacillus subtilis subsp. subtilis str. 168, Abasy Atlas

Regulator gene: BSU40050, transcriptional regulator (GntR-gluconate)

Repressed targets (4):
- gntK (BSU40060), gluconokinase: weak evidence
- gntR (BSU40050), gluconate operon transcriptional repressor: weak evidence
- gntP (BSU40070), gluconate permease: weak evidence
- gntZ (BSU40080), 6-phosphogluconate dehydrogenase: weak evidence
